Acer rubrum pollen Drug Metabolism (SMP0128344)

Organism: Homo sapiens
Category: Metabolic

Compounds and other labels in the diagram
Amino acids; Protein